A mathematical model (Homo sapiens)

Compartments: compartment (size 1)

Species
- T: initial 1e+07; EFO:0000616
- L: initial 2000; BTO:0000289
- N: initial 500000; NCIT:C132890
- C: initial 4.17e+10; NCIT:C120462
- I: initial 2000; UniProt P60568 IL2
- M: initial 0; NCIT:C191

Reactions
1. Detection and induction of tumor cell population: (nothing) => T
   rate = compartment * Function_for_formation_of_tumor_cell_population(a, T, b)
   GO:0002355
2. Elimination of tumor by the action of immune response: T => (nothing)
   modifiers: N (raises the rate), M (raises the rate)
   rate = compartment * Function_for_elimination_of_tumor_cell(c1, N, T, D, K_T, M)
   GO:0002418
3. Activation and transfer of tumor specific CTL at the site of tumor: (nothing) => L
   modifiers: C (raises the rate), T (raises the rate), I
   rate = compartment * Function_for_activation_and_transfer_of_CTL_at_site_of_tumor(r2, C, T, p_I, L, I, g_I, V_L)
   with V_L = 0
   GO:0072676
4. Elimination of tumor specific CLT: L => (nothing)
   modifiers: T (raises the rate), M (raises the rate)
   rate = compartment * Function_for_elimination_of_CTL(m, L, q, T, u, K_L, M)
   GO:0045583
5. Activation of nonspecific effector immune cell population: (nothing) => N
   modifier: T (raises the rate)
   rate = compartment * Function_for_activation_of_non_specific_effector_cell_population(alpha_1, g, T, eta, h, N)
   GO:0002697, GO:0002252
6. Inactivation and elimination of non specific effector immune cell population: N => (nothing)
   modifiers: T (raises the rate), M (raises the rate)
   rate = compartment * Function_for_elimunation_of_non_specific_effector_cell_population(f, N, p, T, K_N, M)
   GO:0002697
7. Activation and increase of circulating lymphocyte population: (nothing) => C
   rate = compartment * Function_for_increase_in_circulating_lymphocyte_population(alpha_2)
   GO:0046649
8. Removal of ciruclating lymphocyte population: C => (nothing)
   modifier: M (raises the rate)
   rate = compartment * Function_for_removal_of_circulating_lymphocyte_population(beta, C, K_C, M)
9. Increase in IL-2 concentration: (nothing) => I
   modifiers: T (raises the rate), L (raises the rate)
   rate = compartment * Function_for_increase_in_IL_2_population(p_T, T, g_T, L, w, I, V_I)
   with V_I = 0
   GO:0070970
10. Decrease in IL-2 production: I => (nothing)
   rate = compartment * Function_for_decrease_in_IL2_production(mu_I, I)
   GO:0032663
11. Increase of chemotherapy drug in the blood: (nothing) => M
   rate = compartment * Function_for_increase_in_chemotherapy_drug_in_the_blood(V_M)
   with V_M = 0
   GO:0015893
12. Decrease in chemotherapy Drug in the blood: M => (nothing)
   rate = compartment * Function_for_decrease_in_chemotherapy_drug_in_the_blood(gamma, M)
   GO:0015893

Rules and equations
- D = ModelValue_0 * (L / T)^ModelValue_2 / (ModelValue_1 + (L / T)^ModelValue_2)

Functions
- Function_for_formation_of_tumor_cell_population(a, T, b) = a * T * (1 - b * T)
- Function_for_removal_of_circulating_lymphocyte_population(beta, C, K_C, M) = beta * C + K_C * M * C
- Function_for_increase_in_circulating_lymphocyte_population(alpha_2) = alpha_2
- Function_for_elimunation_of_non_specific_effector_cell_population(f, N, p, T, K_N, M) = f * N + p * N * T + K_N * M * N
- Function_for_elimination_of_tumor_cell(c1, N, T, D, K_T, M) = c1 * N * T + D * T + K_T * M * T
- Function_for_activation_and_transfer_of_CTL_at_site_of_tumor(r2, C, T, p_I, L, I, g_I, V_L) = r2 * C * T + p_I * L * I / (g_I + I) + V_L
- Function_for_elimination_of_CTL(m, L, q, T, u, K_L, M) = m * L + q * L * T + u * L * L + K_L * M * L
- Function_for_increase_in_chemotherapy_drug_in_the_blood(V_M) = V_M
- Function_for_activation_of_non_specific_effector_cell_population(alpha_1, g, T, eta, h, N) = alpha_1 + g * T^eta / (h + T^eta) * N
- Function_for_increase_in_IL_2_population(p_T, T, g_T, L, w, I, V_I) = p_T * T / (g_T + T) * L + w * L * I + V_I
- Function_for_decrease_in_IL2_production(mu_I, I) = mu_I * I
- Function_for_decrease_in_chemotherapy_drug_in_the_blood(gamma, M) = gamma * M

Parameters
d = 5; s = 0.3; l = 2; a = 0.002; b = 1.02e-09; c1 = 3.23e-07; f = 0.0412; g = 0.025; g_I = 2e+07; g_T = 100000; h = 600; K_C = 0.6
K_L = 0.6; K_N = 0.6; K_T = 0.8; m = 0.02; p = 1e-07; p_I = 0.125; p_T = 0.6; q = 3.42e-10; r2 = 3e-11; s_1 = 0.3; u = 3; w = 0.0002
alpha_1 = 13000; alpha_2 = 5e+08; beta = 0.012; gamma = 0.9; eta = 1; mu_I = 10; ModelValue_0 (Initial for d) = 5; ModelValue_2 (Initial for l) = 2; ModelValue_1 (Initial for s) = 0.3

Initial assignments
- ModelValue_0 = d
- ModelValue_2 = l
- ModelValue_1 = s

This is dePillis2008 - Optimal control of mixed immunotherapy and chemotherapy of tumors (BioModels BIOMD0000000913).

Organism: Homo sapiens
Publication: doi:10.1142/S0218339008002435

  Optimal control of mixed immunotherapy and chemotherapy of tumors
Lisette Depillis, K. R. Fister , W. Gu, Tiffany Head, Kenny Maples, Todd Neal, Anand Murugan and Kenji Kozai Abstract
We investigate a mathematical population model of tumor-immune interactions. Thepopulations involved are tumor cells, specific and non-specific immune cells, and con-centrations of therapeutic treatments. We establish the existence of an optimal con-trol for this model and provide necessary conditions for the optimal control triple forsimultaneous application of chemotherapy, tumor infiltrating lymphocyte (TIL) ther-apy, and interleukin-2 (IL-2) treatment. We discuss numerical results for the combina-tion of the chemo-immunotherapy regimens. We find that the qualitative nature of ourresults indicates that chemotherapy is the dominant intervention with TIL interactingin a complementary fashion with the chemotherapy. However, within the optimal con-trol context, the interleukin-2 treatment does not become activated for the estimatedparameter ranges.